Compound: S-Glutathionyl-L-cysteine
KEGG compound C05526

Properties:
- Formula: C13H22N4O8S2
- Exact mass: 426.0879
- Mol weight: 426.47

Reactions:
- L-Cysteine + Glutathione + NADP+ <=> S-Glutathionyl-L-cysteine + NADPH (R00900, EC 1.8.1.10, 1.8.1.9)
- S-Glutathionyl-L-cysteine + Sulfate <=> S-Sulfo-L-cysteine + Glutathione (R04860, EC 1.8.4.3)

Pathways:
- Cysteine and methionine metabolism (map00270)
- Metabolic pathways (map01100)

Cross-references:
- PubChem: 7869
- ChEBI: 21264 8959
- NIKKAJI: J2.756.162D
